2-methyl-n-butanol (cpd24695) in ModelSEED biochemistry

formula C5H12O, charge 0, mass 88.0; SMILES CCC(C)CO; InChIKey QPRQEDXDYOZYLA-UHFFFAOYSA-N

Synonyms: 2-methyl butanol-1; 2-methylbutan-1-ol; 2-methylbutanol; 2-methylbutyl alcohol; CH3CH2CH(CH3)CH2OH; active amyl alcohol; active primary amyl alcohol; methyl-2-butan-1-ol

MetaCyc CPD-7033; ChEBI 48945

Consumed in:
- NAD + 2-methyl-n-butanol <=> NADH + H+ + 2-Methylbutanal (rxn24383, EC 1.1.1.1)
- Acetyl-CoA + 2-methyl-n-butanol <=> CoA + 2-methyl-1-butanol acetate (rxn55867)
- Butyryl-CoA + 2-methyl-n-butanol <=> CoA + 2-methylbutyl butanoate (rxn55869)
- Hexanoyl-CoA + 2-methyl-n-butanol <=> CoA + 2-methylbutyl hexanoate (rxn55885)